# Chpt1, choline phosphotransferase 1 (Mus musculus)

Lipid-related gene in the LIPID MAPS Proteome Database (LMP006604). Gene ID 212862. UniProt D3YU39, Q8C025.

Synonyms: -
Map Location: 10 C1 10
Similarity: Belongs to the CDP-alcohol phosphatidyltransferase class-I family.
GO function: diacylglycerol cholinephosphotransferase activity (IEA); phosphotransferase activity, for other substituted phosphate groups (IDA)
GO process: phosphatidylcholine biosynthetic process (IDA); platelet activating factor biosynthetic process (IEA)
GO component: Golgi apparatus (IDA); membrane (IEA)
Domains: CDP-alcohol phosphatidyltransferase; Choline/ethanolamine phosphotransferase